Acetyl-CoA biosynthesis in Geobacillus kaustophilus (strain HTA426)

Class: Metabolic intermediate biosynthesis

Sub-pathway: acetyl-CoA from acetate
Step 1 of 2: Acetate kinase, gene ackA (GK2785), UniProt Q5KW66, EC 2.7.2.1
  acetate + ATP = acetyl phosphate + ADP [RHEA:11352]
  Cofactors: Mg(2+), Mn(2+)
  Location: Cytoplasm
  Evidence for the pathway: by sequence model
